Caption: Putative mechanism of the effect of Aβ immunotherapy on cognition. The amyloid cascade hypothesis states that the accumulation of Aβ oligomers is toxic for neurons through two mechanisms, directly and by inducing tau hyperphosphorylation and aggregation. Tau aggregates, in turn, induce Aβ oligomerization, which leads to a positive feedback that potentiates the amyloid pathway and eventually results in neuronal loss and dementia. Thus, capturing Aβ oligomers prevents neuronal loss and the subsequent dementia. FAD: Familial AD. SAD; Sporadic AD. PHF: Paired helical filaments. NTFs: neurofibrillary tangles.
Paper: Cognitive Impairment in the 3xTg-AD Mouse Model of Alzheimer’s Disease is Affected by Aβ-ImmunoTherapy and Cognitive Stimulation. Alejandro R. Roda, et al. Pharmaceutics. 2020 Oct;12(10):944. PMC7601886, F8
Pathway figure: Putative mechanism of the effect of AB immunotherapy on cognition
